Reaction: Phosphatidylserine (homo sapiens) [side 1] + H(+) [side 2] + ADP [side 2] + phosphate [side 2] = Phosphatidylserine (homo sapiens) [side 2] + ATP [side 2] + H2O [side 2]
Mass and charge balanced. Transport between compartments.
Compounds:
- Phosphatidylserine (homo sapiens) (MNXM1108034; biggM:ps_hs), C8H11NO10P*2, charge -1, SMILES [*]C(=O)OCC(COP(=O)([O-])OC[C@H](N)C(=O)O)OC([*])=O
- H(+) (MNXM1; mnx:PROTON), H, charge 1, SMILES [H+]
- ADP (MNXM40333; chebi:456216), C10H12N5O10P2, charge -3, SMILES NC1=NC=NC2=C1N=CN2[C@@H]1O[C@H](COP(=O)([O-])OP(=O)([O-])[O-])[C@@H](O)[C@H]1O
- phosphate (MNXM9; chebi:43474), HO4P, charge -2, SMILES [H]OP(=O)([O-])[O-]
- ATP (MNXM3; chebi:30616), C10H12N5O13P3, charge -4, SMILES NC1=NC=NC2=C1N=CN2[C@@H]1O[C@H](COP(=O)([O-])OP(=O)([O-])OP(=O)([O-])[O-])[C@@H](O)[C@H]1O
- H2O (WATER; mnx:WATER), H2O, charge 0, SMILES [H]O[H]

The same reaction in each source database:
- BiGG: ADP C10H12N5O10P2 [cytosol] + H+ [cytosol] + Phosphate [cytosol] + Phosphatidylserine (homo sapiens) [mitochondrion] = ATP C10H12N5O13P3 [cytosol] + H2O H2O [cytosol] + Phosphatidylserine (homo sapiens) [cytosol]
- BiGG: ADP C10H12N5O10P2 [cytosol] + H+ [cytosol] + Phosphate [cytosol] + Phosphatidylserine (homo sapiens) [extracellular] = ATP C10H12N5O13P3 [cytosol] + H2O H2O [cytosol] + Phosphatidylserine (homo sapiens) [cytosol]

Names: Phosphatidylserine flippase; Phosphatidylserine Transport by ABCa1

Source identifiers: BiGG PSFLIPm, BiGG PSHSABCtc
MetaNetX MNXR103249
